Molybdopterin biosynthesis in Clostridium botulinum (strain Okra / Type B1)

Class: Cofactor biosynthesis

Member: GTP 3',8-cyclase, gene moaA (CLD_2684), UniProt B1IN35, EC 4.1.99.22
  GTP + AH2 + S-adenosyl-L-methionine = (8S)-3',8-cyclo-7,8-dihydroguanosine 5'-triphosphate + 5'-deoxyadenosine + L-methionine + A + H(+) [RHEA:49576]
  Cofactors: [4Fe-4S] cluster
  Evidence for the pathway: by sequence model
